Curated chemical-gene interactions, Comparative Toxicogenomics Database (part 10 of 13)
Organism: Mus musculus

- Metformin inhibits the reaction [[[the compound co-treated with Dietary Fats] affects cholesterol metabolic process] which results in increased abundance of Cholesterol, LDL], in Serum (PMID 37337224)
- omaveloxolone analog promotes the reaction [[[the compound co-treated with Dietary Fats] affects cholesterol metabolic process] which results in increased abundance of Cholesterol], in Serum (PMID 32410268)
- omaveloxolone analog promotes the reaction [[[the compound co-treated with Dietary Fats] affects cholesterol metabolic process] which results in increased abundance of Cholesterol, HDL], in Serum (PMID 32410268)
- scutellarin inhibits the reaction [[[the compound co-treated with Dietary Fats] affects cholesterol metabolic process] which results in decreased abundance of Cholesterol, HDL], in Serum (PMID 34610774)
- scutellarin inhibits the reaction [[[the compound co-treated with Dietary Fats] affects cholesterol metabolic process] which results in increased abundance of Cholesterol], in Serum (PMID 34610774)
- scutellarin inhibits the reaction [[[the compound co-treated with Dietary Fats] affects cholesterol metabolic process] which results in increased abundance of Cholesterol, LDL], in Serum (PMID 34610774)
- the compound affects cholesterol metabolic process, in Serum (PMID 34896238)
- the compound affects cholesterol metabolic process, in Liver (PMID 34896238)
- [the compound affects cholesterol metabolic process] which results in increased abundance of Cholesterol, in Serum (PMID 34896238)
- [the compound affects cholesterol metabolic process] which results in increased abundance of Cholesterol, in Liver (PMID 34896238)
- [the compound affects cholesterol metabolic process] which results in increased abundance of Cholesterol, HDL, in Serum (PMID 34896238)
- [the compound affects cholesterol metabolic process] which results in increased abundance of Cholesterol, LDL, in Serum (PMID 34896238)
- [the compound co-treated with Dietary Fats] affects cholesterol metabolic process, in Serum (PMID 32410268, 33484791, 34610774)
- [[the compound co-treated with Dietary Fats] affects cholesterol metabolic process] which results in decreased abundance of Cholesterol, HDL, in Serum (PMID 33484791, 34610774, 37337224)
- [[the compound co-treated with Dietary Fats] affects cholesterol metabolic process] which results in increased abundance of Cholesterol, in Serum (PMID 32410268, 33484791, 34610774)
- [[the compound co-treated with Dietary Fats] affects cholesterol metabolic process] which results in increased abundance of Cholesterol, HDL, in Serum (PMID 32410268, 39265716)
- [[the compound co-treated with Dietary Fats] affects cholesterol metabolic process] which results in increased abundance of Cholesterol, LDL, in Serum (PMID 33484791, 34610774, 37337224)
- [the compound co-treated with Dietary Fats co-treated with omaveloxolone] affects cholesterol metabolic process, in Serum (PMID 32410268)
- [[the compound co-treated with Dietary Fats co-treated with omaveloxolone] affects cholesterol metabolic process] which results in increased abundance of Cholesterol, LDL, in Serum (PMID 32410268)
- [the compound co-treated with Dietary Fats co-treated with omaveloxolone analog] affects cholesterol metabolic process, in Serum (PMID 32410268)
- [[the compound co-treated with Dietary Fats co-treated with omaveloxolone analog] affects cholesterol metabolic process] which results in increased abundance of Cholesterol, LDL, in Serum (PMID 32410268)
- tianhuang inhibits the reaction [[[the compound co-treated with Dietary Fats] affects cholesterol metabolic process] which results in decreased abundance of Cholesterol, HDL], in Serum (PMID 37337224)
- tianhuang inhibits the reaction [[[the compound co-treated with Dietary Fats] affects cholesterol metabolic process] which results in increased abundance of Cholesterol], in Serum (PMID 37337224)
- decursin inhibits the reaction [the compound results in decreased citrate synthase activity], in Ganglia, Spinal, Neurons, Mitochondria (PMID 39299373)
- the compound results in decreased citrate synthase activity, in Ganglia, Spinal, Neurons, Mitochondria (PMID 39299373)
- 3-((6-(2-methoxyphenyl)pyrimidin-4-yl)amino)phenyl)methane sulfonamide inhibits the reaction [the compound results in increased collagen fibril organization], in Kidney (PMID 33631230)
- bisphenol A inhibits the reaction [the compound results in decreased collagen fibril organization], in Dermis (PMID 35051763)
- CEBPB protein inhibits the reaction [the compound results in increased collagen fibril organization], in Myocardium (PMID 29266779)
- [Dietary Fats co-treated with the compound] results in increased collagen fibril organization, in Kidney (PMID 38483099, 39265716)
- omaveloxolone analog inhibits the reaction [[the compound co-treated with Dietary Fats] results in increased collagen fibril organization], in Liver (PMID 32410268)
- omaveloxolone inhibits the reaction [[the compound co-treated with Dietary Fats] results in increased collagen fibril organization], in Liver (PMID 32410268)
- [the compound co-treated with Dietary Fats] results in increased collagen fibril organization, in Liver (PMID 32410268)
- the compound results in decreased collagen fibril organization, in Dermis (PMID 35051763)
- the compound results in increased collagen fibril organization, in Kidney (PMID 33631230)
- the compound results in increased collagen fibril organization, in Myocardium (PMID 29266779)
- TERT protein inhibits the reaction [[Dietary Fats co-treated with the compound] results in increased collagen fibril organization], in Kidney (PMID 39265716)
- Valsartan inhibits the reaction [the compound results in increased collagen fibril organization], in Kidney (PMID 33631230)
- Valsartan inhibits the reaction [the compound results in increased collagen fibril organization], in Myocardium (PMID 29266779)
- 3-((6-(2-methoxyphenyl)pyrimidin-4-yl)amino)phenyl)methane sulfonamide inhibits the reaction [[the compound affects creatinine metabolic process] which results in increased abundance of Creatinine], in Serum (PMID 33631230)
- bergenin inhibits the reaction [[the compound co-treated with Dietary Fats] affects creatinine metabolic process], in Blood, Serum (PMID 37482253)
- Curcumin analog inhibits the reaction [the compound results in decreased creatinine metabolic process], in Blood (PMID 28700904)
- Curcumin analog inhibits the reaction [[the compound results in decreased creatinine metabolic process] which results in increased abundance of Creatinine], in Blood (PMID 28700904)
- Dichloroacetic Acid inhibits the reaction [[the compound affects creatinine metabolic process] which results in increased abundance of Creatinine], in Plasma (PMID 39922521)
- [Dietary Fats co-treated with the compound] affects creatinine metabolic process, in Serum (PMID 38483099)
- [[Dietary Fats co-treated with the compound] affects creatinine metabolic process] which results in increased abundance of Creatinine, in Serum (PMID 38483099)
- [Dietary Fats co-treated with the compound] results in decreased creatinine metabolic process, in Plasma (PMID 29988851)
- [[Dietary Fats co-treated with the compound] results in decreased creatinine metabolic process] which results in increased abundance of Creatinine, in Plasma (PMID 29988851)
- Glucagon analog inhibits the reaction [[Dietary Fats co-treated with the compound] results in decreased creatinine metabolic process], in Plasma (PMID 29988851)
- Glucagon analog inhibits the reaction [[[Dietary Fats co-treated with the compound] results in decreased creatinine metabolic process] which results in increased abundance of Creatinine], in Plasma (PMID 29988851)
- Metformin inhibits the reaction [[the compound affects creatinine metabolic process] which results in increased abundance of Creatinine], in Serum (PMID 34649470)
- Oxamic Acid inhibits the reaction [[the compound affects creatinine metabolic process] which results in increased abundance of Creatinine], in Plasma (PMID 39922521)
- phillyrin inhibits the reaction [[the compound affects creatinine metabolic process] which results in increased abundance of Creatinine], in Serum (PMID 34649470)
- the compound affects creatinine metabolic process, in Serum (PMID 33631230, 34212273, 34649470)
- the compound affects creatinine metabolic process, in Plasma (PMID 39922521)
- [the compound affects creatinine metabolic process] which results in increased abundance of Creatinine, in Serum (PMID 33631230, 34212273, 34649470)
- [the compound affects creatinine metabolic process] which results in increased abundance of Creatinine, in Plasma (PMID 39922521)
- [the compound co-treated with Dietary Fats] affects creatinine metabolic process, in Serum (PMID 39265716)
- [the compound co-treated with Dietary Fats] affects creatinine metabolic process, in Blood, Serum (PMID 37482253)
- [[the compound co-treated with Dietary Fats] affects creatinine metabolic process] which results in increased abundance of Creatinine, in Serum (PMID 39265716)
- the compound results in decreased creatinine metabolic process, in Blood (PMID 28700904)
- [the compound results in decreased creatinine metabolic process] which results in increased abundance of Creatinine, in Blood (PMID 28700904)
- Valsartan inhibits the reaction [[the compound affects creatinine metabolic process] which results in increased abundance of Creatinine], in Serum (PMID 33631230)
- decursin inhibits the reaction [the compound results in decreased cytochrome-c oxidase activity], in Ganglia, Spinal, Neurons, Mitochondria (PMID 39299373)
- [the compound co-treated with Dietary Fats] results in decreased cytochrome-c oxidase activity, in Kidney, Mitochondria (PMID 39265716)
- the compound results in decreased cytochrome-c oxidase activity, in Ganglia, Spinal, Neurons, Mitochondria (PMID 39299373)
- TERT protein inhibits the reaction [[the compound co-treated with Dietary Fats] results in decreased cytochrome-c oxidase activity], in Kidney, Mitochondria (PMID 39265716)
- coenzyme Q10 promotes the reaction [decursin inhibits the reaction [[the compound results in increased sensory perception of pain] which results in increased detection of mechanical stimulus involved in sensory perception of pain]], in Foot (PMID 39299373)
- decursin inhibits the reaction [[the compound results in increased sensory perception of pain] which results in increased detection of mechanical stimulus involved in sensory perception of pain], in Foot (PMID 39299373)
- Oligomycins inhibits the reaction [decursin inhibits the reaction [[the compound results in increased sensory perception of pain] which results in increased detection of mechanical stimulus involved in sensory perception of pain]], in Foot (PMID 39299373)
- phenyl-N-tert-butylnitrone promotes the reaction [decursin inhibits the reaction [[the compound results in increased sensory perception of pain] which results in increased detection of mechanical stimulus involved in sensory perception of pain]], in Foot (PMID 39299373)
- [the compound results in increased sensory perception of pain] which results in increased detection of mechanical stimulus involved in sensory perception of pain, in Foot (PMID 39299373)
- tert-Butylhydroperoxide inhibits the reaction [decursin inhibits the reaction [[the compound results in increased sensory perception of pain] which results in increased detection of mechanical stimulus involved in sensory perception of pain]], in Foot (PMID 39299373)
- Acrylamide inhibits the reaction [[the compound affects detection of oxidative stress] which results in increased abundance of Malondialdehyde], in Liver (PMID 34896238)
- decursin inhibits the reaction [[the compound results in increased detection of oxidative stress] which results in decreased activity of CAT protein], in Sciatic Nerve (PMID 39299373)
- decursin inhibits the reaction [[the compound results in increased detection of oxidative stress] which results in decreased activity of CAT protein], in Ganglia, Spinal (PMID 39299373)
- decursin inhibits the reaction [[the compound results in increased detection of oxidative stress] which results in decreased activity of CAT protein], in Spinal Cord (PMID 39299373)
- decursin inhibits the reaction [[the compound results in increased detection of oxidative stress] which results in increased abundance of Hydrogen Peroxide], in Sciatic Nerve (PMID 39299373)
- decursin inhibits the reaction [[the compound results in increased detection of oxidative stress] which results in increased abundance of Hydrogen Peroxide], in Ganglia, Spinal (PMID 39299373)
- decursin inhibits the reaction [[the compound results in increased detection of oxidative stress] which results in increased abundance of Hydrogen Peroxide], in Spinal Cord (PMID 39299373)
- decursin inhibits the reaction [[the compound results in increased detection of oxidative stress] which results in increased abundance of Malondialdehyde], in Sciatic Nerve (PMID 39299373)
- decursin inhibits the reaction [[the compound results in increased detection of oxidative stress] which results in increased abundance of Malondialdehyde], in Ganglia, Spinal (PMID 39299373)
- decursin inhibits the reaction [[the compound results in increased detection of oxidative stress] which results in increased abundance of Malondialdehyde], in Spinal Cord (PMID 39299373)
- [fatostatin co-treated with the compound] results in increased detection of oxidative stress, in Kidney (PMID 29420703)
- ginsenoside Rg3 inhibits the reaction [[[the compound co-treated with Dietary Fats] results in increased detection of oxidative stress] which results in increased abundance of Malondialdehyde], in Serum (PMID 39579577)
- Metformin inhibits the reaction [[the compound results in increased detection of oxidative stress] which results in increased abundance of Malondialdehyde], in Kidney (PMID 34649470)
- phillyrin inhibits the reaction [[the compound results in increased detection of oxidative stress] which results in increased abundance of Malondialdehyde], in Kidney (PMID 34649470)
- Quercetin inhibits the reaction [the compound results in increased detection of oxidative stress], in Embryo, Mammalian, Neural Tube (PMID 26887929)
- scutellarin inhibits the reaction [[the compound co-treated with Dietary Fats] results in increased detection of oxidative stress], in Heart (PMID 34610774)
- scutellarin inhibits the reaction [[[the compound co-treated with Dietary Fats] results in increased detection of oxidative stress] which results in increased abundance of Malondialdehyde], in Heart (PMID 34610774)
- scutellarin inhibits the reaction [[[the compound co-treated with Dietary Fats] results in increased detection of oxidative stress] which results in increased protein oxidation], in Heart (PMID 34610774)
- the compound affects detection of oxidative stress, in Liver (PMID 34896238)
- [the compound affects detection of oxidative stress] which results in increased abundance of Malondialdehyde, in Liver (PMID 34896238)
- [the compound co-treated with Dietary Fats] results in increased detection of oxidative stress, in Heart (PMID 34610774)
- [the compound co-treated with Dietary Fats] results in increased detection of oxidative stress, in Serum (PMID 39579577)
- [[the compound co-treated with Dietary Fats] results in increased detection of oxidative stress] which results in increased abundance of Malondialdehyde, in Heart (PMID 34610774)
- [[the compound co-treated with Dietary Fats] results in increased detection of oxidative stress] which results in increased abundance of Malondialdehyde, in Serum (PMID 39579577)
- [[the compound co-treated with Dietary Fats] results in increased detection of oxidative stress] which results in increased protein oxidation, in Heart (PMID 34610774)
- the compound results in increased detection of oxidative stress, in Fetus, Liver (PMID 27109771)
- the compound results in increased detection of oxidative stress, in Embryo, Mammalian, Neural Tube (PMID 26887929)
- the compound results in increased detection of oxidative stress, in Brain (PMID 30120923)
- the compound results in increased detection of oxidative stress, in Kidney (PMID 29420703, 34649470)
- the compound results in increased detection of oxidative stress, in Sciatic Nerve (PMID 39299373)
- the compound results in increased detection of oxidative stress, in Ganglia, Spinal (PMID 39299373)
- the compound results in increased detection of oxidative stress, in Spinal Cord (PMID 39299373)
- [the compound results in increased detection of oxidative stress] which results in decreased activity of CAT protein, in Sciatic Nerve (PMID 39299373)
- [the compound results in increased detection of oxidative stress] which results in decreased activity of CAT protein, in Ganglia, Spinal (PMID 39299373)
- [the compound results in increased detection of oxidative stress] which results in decreased activity of CAT protein, in Spinal Cord (PMID 39299373)
- [the compound results in increased detection of oxidative stress] which results in increased abundance of Hydrogen Peroxide, in Sciatic Nerve (PMID 39299373)
- [the compound results in increased detection of oxidative stress] which results in increased abundance of Hydrogen Peroxide, in Ganglia, Spinal (PMID 39299373)
- [the compound results in increased detection of oxidative stress] which results in increased abundance of Hydrogen Peroxide, in Spinal Cord (PMID 39299373)
- [the compound results in increased detection of oxidative stress] which results in increased abundance of Malondialdehyde, in Kidney (PMID 34649470)
- [the compound results in increased detection of oxidative stress] which results in increased abundance of Malondialdehyde, in Sciatic Nerve (PMID 39299373)
- [the compound results in increased detection of oxidative stress] which results in increased abundance of Malondialdehyde, in Ganglia, Spinal (PMID 39299373)
- [the compound results in increased detection of oxidative stress] which results in increased abundance of Malondialdehyde, in Spinal Cord (PMID 39299373)
- coenzyme Q10 promotes the reaction [decursin inhibits the reaction [[the compound results in increased sensory perception of pain] which results in increased detection of temperature stimulus involved in sensory perception of pain]], in Foot (PMID 39299373)
- decursin inhibits the reaction [[the compound results in increased sensory perception of pain] which results in increased detection of temperature stimulus involved in sensory perception of pain], in Foot (PMID 39299373)
- Oligomycins inhibits the reaction [decursin inhibits the reaction [[the compound results in increased sensory perception of pain] which results in increased detection of temperature stimulus involved in sensory perception of pain]], in Foot (PMID 39299373)
- phenyl-N-tert-butylnitrone promotes the reaction [decursin inhibits the reaction [[the compound results in increased sensory perception of pain] which results in increased detection of temperature stimulus involved in sensory perception of pain]], in Foot (PMID 39299373)
- [the compound results in increased sensory perception of pain] which results in increased detection of temperature stimulus involved in sensory perception of pain, in Foot (PMID 39299373)
- tert-Butylhydroperoxide inhibits the reaction [decursin inhibits the reaction [[the compound results in increased sensory perception of pain] which results in increased detection of temperature stimulus involved in sensory perception of pain]], in Foot (PMID 39299373)
- [[the compound co-treated with Dietary Fats] results in increased methylation of AHCY gene] which results in decreased DNA methylation on cytosine, in Liver (PMID 29127188)
- bafilomycin A1 inhibits the reaction [Resveratrol inhibits the reaction [the compound results in increased DNA modification]], in Heart (PMID 24889822)
- bafilomycin A1 inhibits the reaction [Resveratrol inhibits the reaction [[the compound results in increased DNA modification] which results in increased abundance of 8-Hydroxy-2'-Deoxyguanosine]], in Heart (PMID 24889822)
- Resveratrol inhibits the reaction [the compound results in increased DNA modification], in Heart (PMID 24889822)
- Resveratrol inhibits the reaction [[the compound results in increased DNA modification] which results in increased abundance of 8-Hydroxy-2'-Deoxyguanosine], in Heart (PMID 24889822)
- the compound results in increased DNA modification, in Heart (PMID 24889822)
- [the compound results in increased DNA modification] which results in increased abundance of 8-Hydroxy-2'-Deoxyguanosine, in Heart (PMID 24889822)
- asiatic acid inhibits the reaction [the compound results in increased drinking behavior] (PMID 30802477)
- [Carnosine co-treated with asiatic acid] inhibits the reaction [the compound results in increased drinking behavior] (PMID 30802477)
- Carnosine inhibits the reaction [the compound results in increased drinking behavior] (PMID 30802477)
- [sodium arsenite co-treated with the compound] affects drinking behavior (PMID 39675543)
- the compound affects drinking behavior (PMID 39675543)
- [the compound co-treated with Dietary Fats] results in increased drinking behavior (PMID 29526571)
- the compound results in increased drinking behavior (PMID 30802477)
- the compound affects eating behavior (PMID 39675543)
- EPHX2 gene mutant form inhibits the reaction [the compound results in increased epoxide metabolic process], in Kidney (PMID 21832210)
- the compound results in increased epoxide metabolic process, in Kidney (PMID 21832210)
- rhodioloside inhibits the reaction [the compound results in decreased establishment of Sertoli cell barrier], in Sertoli Cells (PMID 31682803)
- the compound results in decreased establishment of Sertoli cell barrier, in Sertoli Cells (PMID 31682803)
- [the compound co-treated with Dextran Sulfate] affects estrogen metabolic process, in Serum (PMID 34964214)
- [[the compound co-treated with Dextran Sulfate] affects estrogen metabolic process] which results in decreased abundance of Estradiol, in Serum (PMID 34964214)
- [Dietary Fats co-treated with the compound] results in decreased fatty acid homeostasis, in Liver (PMID 33812996)
- [Dietary Fats co-treated with the compound] results in decreased fatty acid homeostasis, in Plasma (PMID 33812996)
- [[Dietary Fats co-treated with the compound] results in decreased fatty acid homeostasis] which results in increased abundance of Fatty Acids, Nonesterified, in Liver (PMID 33812996)
- [[Dietary Fats co-treated with the compound] results in decreased fatty acid homeostasis] which results in increased abundance of Fatty Acids, Nonesterified, in Plasma (PMID 33812996)
- NUS1 protein inhibits the reaction [[Dietary Fats co-treated with the compound] results in decreased fatty acid homeostasis], in Plasma (PMID 33812996)
- NUS1 protein inhibits the reaction [[Dietary Fats co-treated with the compound] results in decreased fatty acid homeostasis], in Liver (PMID 33812996)
- NUS1 protein inhibits the reaction [[[Dietary Fats co-treated with the compound] results in decreased fatty acid homeostasis] which results in increased abundance of Fatty Acids, Nonesterified], in Liver (PMID 33812996)
- NUS1 protein inhibits the reaction [[[Dietary Fats co-treated with the compound] results in decreased fatty acid homeostasis] which results in increased abundance of Fatty Acids, Nonesterified], in Plasma (PMID 33812996)
- Acrylamide affects the reaction [the compound affects fatty acid metabolic process], in Liver (PMID 34896238)
- Metformin inhibits the reaction [[[the compound co-treated with Dietary Fats] affects fatty acid metabolic process] which results in increased abundance of Fatty Acids, Nonesterified], in Serum (PMID 37337224)
- the compound affects fatty acid metabolic process, in Liver (PMID 34896238)
- [the compound co-treated with Dietary Fats] affects fatty acid metabolic process, in Serum (PMID 37337224)
- [[the compound co-treated with Dietary Fats] affects fatty acid metabolic process] which results in increased abundance of Fatty Acids, Nonesterified, in Serum (PMID 37337224)
- tianhuang inhibits the reaction [[[the compound co-treated with Dietary Fats] affects fatty acid metabolic process] which results in increased abundance of Fatty Acids, Nonesterified], in Serum (PMID 37337224)
- asiatic acid inhibits the reaction [the compound results in increased feeding behavior] (PMID 30802477)
- [Carnosine co-treated with asiatic acid] inhibits the reaction [the compound results in increased feeding behavior] (PMID 30802477)
- Carnosine inhibits the reaction [the compound results in increased feeding behavior] (PMID 30802477)
- the compound affects feeding behavior (PMID 29266779)
- the compound results in increased feeding behavior (PMID 30802477)
- Diethylhexyl Phthalate promotes the reaction [[[the compound co-treated with Dietary Fats co-treated with Dietary Sugars] affects gamma-aminobutyric acid metabolic process] which results in decreased abundance of gamma-Aminobutyric Acid], in Brain (PMID 32303808)
- [the compound co-treated with Dietary Fats co-treated with Dietary Sugars] affects gamma-aminobutyric acid metabolic process, in Brain (PMID 32303808)
- [[the compound co-treated with Dietary Fats co-treated with Dietary Sugars] affects gamma-aminobutyric acid metabolic process] which results in decreased abundance of gamma-Aminobutyric Acid, in Brain (PMID 32303808)
- Diethylhexyl Phthalate promotes the reaction [the compound results in decreased glucose-6-phosphate dehydrogenase activity], in Liver (PMID 31606821)
- the compound results in decreased glucose-6-phosphate dehydrogenase activity, in Liver (PMID 31606821)
- bisphenol A promotes the reaction [the compound affects glucose homeostasis], in Blood (PMID 29935216)
- Dibutyl Phthalate promotes the reaction [[the compound co-treated with Dietary Fats] results in decreased glucose homeostasis], in Blood (PMID 29526571)
- Dibutyl Phthalate promotes the reaction [[[the compound co-treated with Dietary Fats] results in decreased glucose homeostasis] which results in increased abundance of Blood Glucose], in Blood (PMID 29526571)
- [Dietary Fats co-treated with the compound] results in decreased glucose homeostasis, in Serum (PMID 33812996)
- [[Dietary Fats co-treated with the compound] results in decreased glucose homeostasis] which results in increased abundance of Blood Glucose, in Serum (PMID 33812996)
- Ethinyl Estradiol promotes the reaction [the compound affects glucose homeostasis], in Blood (PMID 29935216)
- NQO1 protein affects the reaction [the compound affects glucose homeostasis], in Pancreas, Insulin-Secreting Cells (PMID 23458895)
- NUS1 protein inhibits the reaction [[Dietary Fats co-treated with the compound] results in decreased glucose homeostasis], in Serum (PMID 33812996)
- NUS1 protein inhibits the reaction [[[Dietary Fats co-treated with the compound] results in decreased glucose homeostasis] which results in increased abundance of Blood Glucose], in Serum (PMID 33812996)
- octylphenol promotes the reaction [the compound affects glucose homeostasis], in Blood (PMID 29935216)
- the compound affects glucose homeostasis, in Pancreas, Insulin-Secreting Cells (PMID 23458895)
- the compound affects glucose homeostasis, in Blood (PMID 29935216)
- [the compound co-treated with Dietary Fats] results in decreased glucose homeostasis, in Blood (PMID 29526571)
- [[the compound co-treated with Dietary Fats] results in decreased glucose homeostasis] which results in increased abundance of Blood Glucose, in Blood (PMID 29526571)
- the compound promotes the reaction [Dietary Fats results in decreased glucose homeostasis], in Blood (PMID 29382564)
- the compound promotes the reaction [[Dietary Fats results in decreased glucose homeostasis] which results in increased abundance of Blood Glucose], in Blood (PMID 29382564)
- the compound results in decreased glucose homeostasis, in Insulin-Secreting Cells (PMID 24781736)
- the compound results in decreased glucose homeostasis, in Serum (PMID 27542954)
- [the compound results in decreased glucose homeostasis] which results in increased abundance of Blood Glucose, in Serum (PMID 27542954)
- Acetylcysteine inhibits the reaction [the compound results in decreased glucose import], in Brain (PMID 27087133)
- the compound inhibits the reaction [[Potassium Chloride results in increased membrane depolarization] which results in increased glucose import], in Frontal Lobe (PMID 30721768)
- the compound results in decreased glucose import, in Brain (PMID 27087133)
- the compound results in decreased glucose import, in Frontal Lobe (PMID 30721768)
- the compound results in decreased glucose import, in Hippocampus (PMID 30721768)
- Berberine inhibits the reaction [the compound affects glutathione biosynthetic process] (PMID 22775417)
- Genistein inhibits the reaction [the compound results in decreased glutathione biosynthetic process], in Cerebral Cortex (PMID 28259689)
- Genistein inhibits the reaction [the compound results in decreased glutathione biosynthetic process], in Hippocampus (PMID 28259689)
- rhodioloside inhibits the reaction [the compound results in decreased glutathione biosynthetic process], in Testis (PMID 31682803)
- rhodioloside inhibits the reaction [[the compound results in decreased glutathione biosynthetic process] which results in decreased abundance of Glutathione], in Testis (PMID 31682803)
- the compound affects glutathione biosynthetic process (PMID 22775417)
- the compound results in decreased glutathione biosynthetic process, in Kidney (PMID 25665769)
- the compound results in decreased glutathione biosynthetic process, in Cerebral Cortex (PMID 28259689)
- the compound results in decreased glutathione biosynthetic process, in Hippocampus (PMID 28259689)

Compound: Streptozocin (MeSH D013311)
